Methylglyoxal degradation in Oryza sativa subsp. japonica (Rice)

Class: Secondary metabolite metabolism

Sub-pathway: (R)-lactate from methylglyoxal
Step 1 of 2: Lactoylglutathione lyase, gene GLYI-11 (Os08g0191700), UniProt Q948T6, EC 4.4.1.5
  (R)-S-lactoylglutathione = methylglyoxal + glutathione [RHEA:19069] PMID:11139585
  Cofactors: Ni(2+)
  Evidence for the pathway: curator inference
